MNXR174931: oligopeptide-transporting ATPase

Reaction: H(+) [side 1] + ADP [side 1] + Nostocyclamide M [side 1] + phosphate [side 1] = ATP [side 1] + Nostocyclamide M [side 2] + H2O [side 1]
Mass and charge balanced. Transport between compartments.
Compounds:
- H(+) (MNXM1; mnx:PROTON), H, charge 1, SMILES [H+]
- ADP (MNXM40333; chebi:456216), C10H12N5O10P2, charge -3, SMILES NC1=NC=NC2=C1N=CN2[C@@H]1O[C@H](COP(=O)([O-])OP(=O)([O-])[O-])[C@@H](O)[C@H]1O
- Nostocyclamide M (MNXM64981; chebi:226980), C20H22N6O4S3, charge 0, SMILES CSCC[C@H]1NC(=O)C2=CSC(=N2)CNC(=O)C2=C(C)OC(=N2)[C@H](C)NC(=O)C2=CSC1=N2
- phosphate (MNXM9; chebi:43474), HO4P, charge -2, SMILES [H]OP(=O)([O-])[O-]
- ATP (MNXM3; chebi:30616), C10H12N5O13P3, charge -4, SMILES NC1=NC=NC2=C1N=CN2[C@@H]1O[C@H](COP(=O)([O-])OP(=O)([O-])OP(=O)([O-])[O-])[C@@H](O)[C@H]1O
- H2O (WATER; mnx:WATER), H2O, charge 0, SMILES [H]O[H]
EC numbers: 3.6.3.23 (Transferred entry: 7.4.2.6)

The same reaction in each source database:
- ModelSEED rxn18618 (oligopeptide-transporting ATPase; 3.6.3.23-RXN.ce.metaexp.CPD-10396_CPD-10396; ATP phosphohydrolase (oligopeptide-importing); oligopeptide permease): H2O [inside] + ATP [inside] + nostocyclamide M [outside] = ADP [inside] + Phosphate [inside] + H+ [inside] + nostocyclamide M [inside]
